2-deoxy-D-ribose 1-phosphate degradation in Mycoplasmoides gallisepticum (strain R(low / passage 15 / clone 2)) (Mycoplasma gallisepticum)

Class: Carbohydrate degradation

Sub-pathway: D-glyceraldehyde 3-phosphate and acetaldehyde from 2-deoxy-alpha-D-ribose 1-phosphate
Step 2 of 2: Deoxyribose-phosphate aldolase, gene deoC (MYCGA5850), UniProt Q7NAQ0, EC 4.1.2.4
  2-deoxy-D-ribose 5-phosphate = D-glyceraldehyde 3-phosphate + acetaldehyde [RHEA:12821]
  Location: Cytoplasm
  Evidence for the pathway: by sequence model
